Curated chemical-gene interactions, Comparative Toxicogenomics Database
Organism: Bombyx mori

The compound results in increased activity of protein:
- OAMB, OAR2 (PMID 27484898)

Compound: amitraz (MeSH C014983)
